Organism: Lactococcus lactis subsp. lactis Il1403
Source: RegPrecise 3
Regulator type: RNA regulatory element
Size: 2 genes in 1 operons
Method: comparative genomics reconstruction; positions are relative to the first gene's start codon

Regulated operons:
Operon rplJ-rplL
  Element: ACGGTTCTAAAAGAA... at -152 (score 81.4)
  rplJ (L0407): LSU ribosomal protein L10p (P0)
  rplL (L0405): LSU ribosomal protein L7/L12 (P1/P2)

Regulon: L10_leader regulon
Biological process: Ribosome biogenesis
Regulator family: RF00557
Regulog: L10_leader - Streptococcaceae
